# probable ferredoxin (PA1551); also called fixG

Organism: Pseudomonas aeruginosa PAO1
Location: Cytoplasmic Membrane
Specific function: iron-sulfur cluster binding

## Gene Ontology
Component: integral component of membrane
Function: iron-sulfur cluster binding